A human signalling or metabolic network element (an asterisk marks a variant)

Definition:
vIL10 -> IL10R -> JAK1 -> STAT3

Steps:
(1) vIL10 activates IL10R (IL10RA+IL10RB).
(2) IL10R activates JAK1.
(3) JAK1 activates STAT3.

Perturbants:
- K21533 (vIL10)  vIL10; EBV viral interleukin 10

Genes:
- IL10RA; interleukin 10 receptor subunit alpha (GeneID 3587)
- IL10RB; interleukin 10 receptor subunit beta (GeneID 3588)
- JAK1; Janus kinase 1 (GeneID 3716)
- STAT3; signal transducer and activator of transcription 3 (GeneID 6774)

The network described above: HCMV vIL10 to IL10-JAK-STAT signaling pathway
KEGG network element N00416, Homo sapiens
Type: Pathogen

Network maps:
- JAK-STAT signaling (nt06518)
- Human cytomegalovirus (HCMV) (nt06167)

Pathways:
- Human cytomegalovirus infection (hsa05163)
- Viral protein interaction with cytokine and cytokine receptor (hsa04061)

Diseases:
- Cytomegalovirus infection (H00368)

References:
- Tu CC et al. Human Cytomegalovirus UL111A and US27 Gene Products Enhance the CXCL12/CXCR4 Signaling Axis via Distinct Mechanisms. J Virol 92:e01981-17 (2018) doi:10.1128/JVI.01981-17
- Jenkins C et al. Immunomodulatory properties of a viral homolog of human interleukin-10 expressed by human cytomegalovirus during the latent phase of infection. J Virol 82:3736-50 (2008) doi:10.1128/JVI.02173-07
- Spencer JV et al. Potent immunosuppressive activities of cytomegalovirus-encoded interleukin-10. J Virol 76:1285-92 (2002) doi:10.1128/JVI.76.3.1285-1292.2002
- Magel GD (ed). Herpesviridae -A look into this unique family of viruses- IntechOpen (2012) doi:10.5772/1207
